let-3 (WB:WBGene00002281)
GO-CAM causal activity model. Organism: Caenorhabditis elegans.

Annotated activities:
- WBGene00002281 acts causally upstream of or within nematode larval development [mutant phenotype: PMID 574105]